Pathway: molybdopterin biosynthesis
Organism: Mesorhizobium japonicum (strain LMG 29417 / CECT 9101 / MAFF 303099) (Mesorhizobium loti (strain MAFF 303099))

Class: Cofactor biosynthesis

Member: GTP 3',8-cyclase, gene moaA (mlr0541), UniProt Q98MK6, EC 4.1.99.22
  GTP + AH2 + S-adenosyl-L-methionine = (8S)-3',8-cyclo-7,8-dihydroguanosine 5'-triphosphate + 5'-deoxyadenosine + L-methionine + A + H(+) [RHEA:49576]
  Cofactors: [4Fe-4S] cluster
  Function: Catalyzes the cyclization of GTP to (8S)-3',8-cyclo-7,8-dihydroguanosine 5'-triphosphate.
  Evidence for the pathway: by sequence model
Member: Cyclic pyranopterin monophosphate synthase, gene moaC (mlr0616), UniProt Q98ME2, EC 4.6.1.17
  (8S)-3',8-cyclo-7,8-dihydroguanosine 5'-triphosphate = cyclic pyranopterin phosphate + diphosphate [RHEA:49580]
  Evidence for the pathway: by sequence model
Member: Molybdopterin synthase catalytic subunit, gene moaE (mlr7915), UniProt Q984P0, EC 2.8.1.12
  2 [molybdopterin-synthase sulfur-carrier protein]-C-terminal-Gly-aminoethanethioate + cyclic pyranopterin phosphate + H2O = molybdopterin + 2 [molybdopterin-synthase sulfur-carrier protein]-C-terminal Gly-Gly + 2 H(+) [RHEA:26333]
